Organism: Drosophila melanogaster

Ligands in cell-cell communication lists:
- Nplp1 (Neuropeptide-like 1): listed by FlyPhoneDB, FlyPhoneDB2; other; high rank; annotation
- PlexA: listed by FlyPhoneDB, FlyPhoneDB2; other; high rank; annotation
- ITP: listed by FlyPhoneDB2; other; high rank; annotation

Receptor: Gyc76C
Protein name: Receptor-type guanylate cyclase Gyc76C